Excitatory Amino Acid Antagonists
Rattus norvegicus, Comparative Toxicogenomics Database, MeSH D018691

Interactions in context:
- Excitatory Amino Acid Antagonists inhibits the reaction [[pozanicline binds to and results in increased activity of [CHRNA4 protein binds to CHRNB2 protein]] which results in increased secretion of Acetylcholine] (PMID 18385335)
- Excitatory Amino Acid Antagonists inhibits the reaction [Nicotine results in increased phosphorylation of CREB1 protein] (PMID 21113126)
- Excitatory Amino Acid Antagonists inhibits the reaction [diphenylditelluride results in increased phosphorylation of GFAP protein] (PMID 21879721)
- Excitatory Amino Acid Antagonists binds to and results in decreased activity of GRIK1 protein (PMID 12080343)
- [Excitatory Amino Acid Antagonists binds to and results in decreased activity of GRIK1 protein] which results in decreased susceptibility to Pilocarpine (PMID 12080343)
- Excitatory Amino Acid Antagonists inhibits the reaction [Capsaicin results in increased phosphorylation of GRIN2B protein] (PMID 18577691)
- Excitatory Amino Acid Antagonists inhibits the reaction [diphenylditelluride results in increased phosphorylation of NEFL protein] (PMID 21879721)
- Excitatory Amino Acid Antagonists inhibits the reaction [diphenylditelluride results in increased phosphorylation of NEFM protein] (PMID 21879721)
- Excitatory Amino Acid Antagonists inhibits the reaction [diphenylditelluride results in increased phosphorylation of VIM protein] (PMID 21879721)

Effects on cell and tissue processes:
- Excitatory Amino Acid Antagonists results in decreased NMDA selective glutamate receptor signaling pathway, in Auditory Cortex (PMID 27422581)
- Excitatory Amino Acid Antagonists inhibits the reaction [[Oxygen deficiency co-treated with Glucose deficiency] affects positive regulation of neuronal action potential], in CA3 Region, Hippocampal, Neurons (PMID 23733585)
